Gene set: ZHANG_GH3.5-1D/WT_DN
Species: Arabidopsis thaliana
Database: PlantGSEA
Description: Down-regulated genes in uninfected gh3.5-1D versus wild-type plants (Table S2 PubmedID:17704230)
Collection: Literature

Genes (155):
AAP2, ACA1, AGP12, AGP21, AIG2, AT1G04040, AT1G06830, AT1G19960, AT1G20070, AT1G29430, AT1G29450, AT1G29460, AT1G29500, AT1G33340, AT1G55265, AT1G59930, AT1G64360, AT1G65490, AT1G66100, AT1G67340, AT1G67860, AT1G67865, AT1G70985, AT1G72430, AT1G76960,
AT1G78450, AT2G29340, AT2G30930, AT2G32560, AT2G36220, AT2G36885, AT2G38480, AT3G03000, AT3G11110, AT3G14560, AT3G16370, AT3G16530, AT3G22210, AT3G22240, AT3G26960, AT3G28940, AT3G44450, AT3G45160, AT3G52740, AT3G56290, AT3G57450, AT4G05590, AT4G15680, AT4G15690, AT4G15700,
AT4G19200, AT4G21870, AT4G25830, AT4G32870, AT4G34600, AT4G34760, AT4G36500, AT4G37180, AT4G37240, AT4G38840, AT4G38860, AT5G03120, AT5G05370, AT5G05960, AT5G11650, AT5G17280, AT5G18600, AT5G19240, AT5G22390, AT5G22580, AT5G44020, AT5G48540, AT5G52750, AT5G54130, AT5G58570,
AT5G62280, AT5G64780, AT5G66590, ATHB13, AXR3, BBX31, CAM2, CB5-C, CP1, CRK4, CSD1, DGR2, ERF15, EXLA1, EXPA1, EXPA5, FLA9, GA20OX1, GASA1, GDU4, GLTP3, GPX8, GSTF11, GSTU13, HAT1,
HAT2, IAA1, IAA2, IAA5, IAA7, IAA9, IBH1, IPMI2, LEA3, LHCB4.3, LSH6, LSU1, LSU2, LURP1, MEE3, MLP43, MSRB5, MT1C, NAS1, PCC1, PCR2, PDF1.2, PDF1.2b, PP2-A11, PR4,
PR5, PRE1, PRF1, PSK5, RABC2A, RALFL22, RALFL33, RGF6, RGF9, RL6, SAUR15, SAUR23, SAUR27, SAUR28, SAUR63, SAUR68, SIAR1, TBL45, THI2.2, TRY, UBC13, UMAMIT17, UMAMIT20, UNE10, WIH1,
WRKY54, XTH24, XTH4, XTH6, XTH7
